Pathway figure: P53 activation by NML-MYBBP1A in response to glucose limitation
Paper: Novel Nucleolar Pathway Connecting Intracellular Energy Status with p53 Activation. Takuya Kumazawa, et al. J Biol Chem. 2011 Jun 10;286(23):20861-20869. PMC3121446, F6
Candidate Homo sapiens genes, from OCR of the figure and alias matching: MT-TA, MYBBP1A, MDM2

Caption: A model for p53 activation by NML-MYBBP1A in response to glucose limitation. See “Discussion.” Ub, ubiquitination; P, phosphorylation; Ac, acetylation.
